Automatic matches of the figure's words to Drosophila melanogaster gene names (unchecked): abs, SERCA, Cor, Coa, Hey
Automatic matches of the figure's words to Homo sapiens gene names (unchecked): JAG1, JAG2, HEY
Automatic matches of the figure's words to Mus musculus gene names (unchecked): Jag1, Jag2, Cor, Csl

Caption: Scheme of a canonical Notch signaling pathway and therapeutic targets. During transport through endoplasmic reticulum and Golgi apparatus, Notch precursor is glycosylated, cleaved into a heterodimer (S1 cleavage) and transported to the cell membrane. Binding with Notch ligand induces second cleavage (S2 cleavage) by a member of ADAM family of proteases, leaving membrane-bound Notch extracellular truncation (NEXT) fragment. NEXT is subsequently cleaved by γ-secretase complex (S3 cleavage) releasing the active form of the Notch receptor, Notch intracellular domain (NICD), which can translocate to the nucleus, where it activates transcription of Notch target genes by forming transcriptional complex with DNA-binding protein CSL (also known as CBF1/in mammals, Suppressor of Hairless in Drosophila, and LAG-1 in C. elegans) and MAML, which further recruits other transcriptional coactivators (Co-A). Classes of inhibitors and antibodies (Abs, ADC) that target Notch pathway components are indicated. References are included in the main text.
Paper: Current Opportunities for Targeting Dysregulated Neurodevelopmental Signaling Pathways in Glioblastoma. Danijela Drakulic, et al. Cells. 2022 Aug;11(16):2530. PMC9406959, F4
Pathway figure: Current Opportunities for Targeting Dysregulated Neurodevelopmental Signaling Pathways in Glioblastoma
